Dihydrolipoyl dehydrogenase (gene LPDC, UniProt P9WHH9, HMDBP14569); also called LPD, Component of peroxynitrite reductase/peroxidase complex, Dihydrolipoamide dehydrogenase, E3 component of alpha-ketoacid dehydrogenase complexes, Component of PNR/P

Organism: Mycobacterium tuberculosis H37Rv
EC: 1.8.1.4
Specific function: Lipoamide dehydrogenase is an essential component of the alpha-ketoacid dehydrogenase complexes, namely the pyruvate dehydrogenase (PDH) complex, the branched-chain alpha-ketoacid dehydrogenase (BCKADH) complex, and likely also the 2-oxoglutarate dehydrogenase (ODH) complex. Catalyzes the reoxidation of dihydrolipoyl groups which are covalently attached to the lipoate acyltransferase components (E2) of the complexes. Is also able to catalyze the transhydrogenation of NADH and thio-NAD(+) in the absence of D,L-lipoamide, and the NADH-dependent reduction of quinones in vitro.Together with AhpC, AhpD and DlaT, Lpd constitutes an NADH-dependent peroxidase active against hydrogen and alkyl peroxides as well as serving as a peroxynitrite reductase, thus protecting the bacterium against reactive nitrogen intermediates and oxidative stress generated by the host immune system.Appears to be essential for Mtb pathogenesis.
Domains: Pyr_redox_2 (PF07992), Pyr_redox_dim (PF02852)

Pathways:
Biosynthesis of cofactors (map01240); Biosynthesis of secondary metabolites (map01110); Carbon metabolism (map01200); Citrate cycle (TCA cycle) (map00020); Glycine, serine and threonine metabolism (map00260); Glycolysis / Gluconeogenesis (map00010); Glyoxylate and dicarboxylate metabolism (map00630); Lysine degradation (map00310); Microbial metabolism in diverse environments (map01120); Propanoate metabolism (map00640); Pyruvate metabolism (map00620); Tryptophan metabolism (map00380); Valine, leucine and isoleucine degradation (map00280)

Associated metabolites:
Thio-NAD

Gene Ontology:
Biological process: tricarboxylic acid cycle; glycolysis; pathogenesis; cell redox homeostasis; suppression by symbiont of host innate immune response
Cellular component: cytosol; plasma membrane; extracellular region; pyruvate dehydrogenase complex
Molecular function: flavin adenine dinucleotide binding; oxidoreductase activity, acting on NADH or NADPH, quinone or similar compound as acceptor; NADH binding; dihydrolipoyl dehydrogenase activity; antioxidant activity; zymogen binding; disulfide oxidoreductase activity

References:
PMID 9634230, PMID 21969609, PMID 11560483, PMID 11799204, PMID 16045627, PMID 21238944, PMID 16093239, PMID 20078138